Cholesterol biosynthesis in Macaca fascicularis (Crab-eating macaque) (Cynomolgus monkey)

Class: Steroid biosynthesis

Member: Delta(24)-sterol reductase, gene DHCR24, UniProt Q60HC5, EC 1.3.1.72
  desmosterol + NADPH + H(+) => cholesterol + NADP(+) [RHEA:36391]
  lanosterol + NADPH + H(+) => 24,25-dihydrolanosterol + NADP(+) [RHEA:33919]
  zymosterol + NADPH + H(+) => 5alpha-cholest-8-en-3beta-ol + NADP(+) [RHEA:36399]
  Cofactors: FAD
  Location: Endoplasmic reticulum membrane; Single-pass membrane protein. Golgi apparatus membrane; Single-pass membrane protein
  Evidence for the pathway: by similarity
Member: Methylsterol monooxygenase 1, gene MSMO1, UniProt Q4R4Q4, EC 1.14.18.9
  4,4-dimethyl-5alpha-cholest-7-en-3beta-ol + 6 Fe(II)-[cytochrome b5] + 3 O2 + 5 H(+) => 4alpha-carboxy-4beta-methyl-5alpha-cholest-7-ene-3beta-ol + 6 Fe(III)-[cytochrome b5] + 4 H2O [RHEA:55220]
  4,4-dimethyl-5alpha-cholesta-8,24-dien-3beta-ol + 6 Fe(II)-[cytochrome b5] + 3 O2 + 5 H(+) => 4beta-methylzymosterol-4alpha-carboxylate + 6 Fe(III)-[cytochrome b5] + 4 H2O [RHEA:55244]
  4alpha-methylzymosterol + 6 Fe(II)-[cytochrome b5] + 3 O2 + 5 H(+) => 4alpha-carboxyzymosterol + 6 Fe(III)-[cytochrome b5] + 4 H2O [RHEA:47056]
  4alpha-methyl-5alpha-cholest-7-en-3beta-ol + 6 Fe(II)-[cytochrome b5] + 3 O2 + 5 H(+) => 4alpha-carboxy-5alpha-cholest-7-en-3beta-ol + 6 Fe(III)-[cytochrome b5] + 4 H2O [RHEA:62768]
  4,4-dimethyl-5alpha-cholest-8-en-3beta-ol + 6 Fe(II)-[cytochrome b5] + 3 O2 + 5 H(+) => 4alpha-carboxy-4beta-methyl-5alpha-cholest-8-en-3beta-ol + 6 Fe(III)-[cytochrome b5] + 4 H2O [RHEA:62776]
  4alpha-methyl-5alpha-cholest-8-en-3beta-ol + 6 Fe(II)-[cytochrome b5] + 3 O2 + 5 H(+) => 4alpha-carboxy-5alpha-cholest-8-ene-3beta-ol + 6 Fe(III)-[cytochrome b5] + 4 H2O [RHEA:62780]
  Cofactors: Fe cation
  Location: Endoplasmic reticulum membrane; Multi-pass membrane protein
  Evidence for the pathway: by similarity
